Network: Mutation-inactivated DUOXA2 to DUOX2-generated H2O2 production
KEGG network element N00796, Homo sapiens
Type: Variant

Definition
DUOXA2* // DUOX2 -> H2O2

Steps
1. DUOXA2* has lost its interaction with DUOX2.
2. DUOX2 leads to H2O2 (Hydrogen peroxide).

Variants
- 405753v1 (DUOXA2*)  DUOXA2 mutation

Metabolites
- Hydrogen peroxide (C00027)

Genes
- DUOXA2; dual oxidase maturation factor 2 (GeneID 405753)
- DUOX2; dual oxidase 2 (GeneID 50506)

Network maps
- TRH-TSH-TH signaling (nt06322)

Diseases
- Thyroid dyshormonogenesis (H00251)

References
- Zamproni I et al. Biallelic inactivation of the dual oxidase maturation factor 2 (DUOXA2) gene as a novel cause of congenital hypothyroidism. J Clin Endocrinol Metab 93:605-10 (2008) doi:10.1210/jc.2007-2020
- Grasberger H and Refetoff S. Genetic causes of congenital hypothyroidism due to dyshormonogenesis. Curr Opin Pediatr 23:421-8 (2011) doi:10.1097/MOP.0b013e32834726a4
